Organism: Homo sapiens
Category: Drug Action

## Compounds and other labels in the diagram
Tizanidine

Pathway: Tizanidine Drug Metabolism Action Pathway (PW144809)